SIN3B: innate immunity interactions
Curated in InnateDB. Organism: Homo sapiens.

- E2F6 physically interacts with SIN3B (physical interaction). coimmunoprecipitation, embryonic kidney cell line, PMID 15536069